Olmesartan Medoxomil
organism not stated, Comparative Toxicogenomics Database, MeSH D000068557

Olmesartan Medoxomil results in decreased activity of protein:
- AGTR1 (PMID 16336959)

Interactions in context:
- Olmesartan Medoxomil binds to and results in decreased activity of AGTR1 protein (PMID 15467259, 19102515, 21142262)
